# Growth hormone receptor

Organism: Homo sapiens
Source: CORUM
Cell line: in vitro
Purification: x-ray crystallography; x ray scattering
Reference: PMID 34193419

The human growth hormone receptor (hGHR) is ubiquitously expressed and is activated by human growth hormone (hGH), produced in the pituitary gland. hGHR is important for regulating growth at a cellular and systemic level and is involved in the regulation of hepatic metabolism, cardiac function, bone turnover, and the immune system. Besides direct promotion of growth, its ligand hGH can also indirectly regulate growth by initiating the synthesis of insulin-like growth factor-I, an important factor in postnatal growth. The results of this study suggested that the hGHR-GFP can form dimers in the absence of hGH, most likely through the transmembrane region (PMID: 34193419). The growth hormone receptor GHR is post-translationally cleaved to produce soluble growth hormone-binding protein GHBP. The protein in this complex is GHR.

Subunits (1):
- GHR (growth hormone receptor): Growth hormone receptor; 2 copies

Synonyms: GHR homodimer
Functions: cytokine receptor activity; positive regulation of gene expression; cytokine-mediated signaling pathway; growth hormone receptor signaling pathway
Disease: Excess hGH production and mutations in the hGHR gene manifest in different diseases including cancer and growth deficiencies, with associated cardiovascular, metabolic, and respiratory difficulties (PMID: 34193419).
Drugs: Pegvisomant is a growth hormone receptor antagonist (PMID: 12372843). Growth hormone (GH) is indicated for therapy of growth hormone deficiency (GHD) in pediatric and adult patients. Introduction of recombinant human GH (rhGH) improved access to GH therapy. Norditropin [ somatropin (rDNA origin) injection] is rhGH, used for the replacement of endogenous GH in children and adults with GHD (PMID: 23662811). In a multicentre clinical trial 54 children aged 4.0 to 17.3 years, who had growth hormone deficiency that had not previously been treated, were given biosynthetic methionyl growth hormone (somatrem) 4 units three times a week by subcutaneous or intramuscular injection for one year. Height was measured every three months for at least one year before and during treatment. Forty two patients responded to treatment with an increase in growth of greater than 1.5 cm/year (PMID: 3310915). Somapacitan is a long-acting growth hormone (LAGH) approved for the treatment of adult and childhood growth hormone deficiency (AGHD and CGHD). Other LAGHs are somatrogon and lonapegsomatropin (PMID: 38333899).
